MNXR137922: cytochrome-c reductase (menaquinol: 2 protons)

Reaction: 2 PMF (MNXM01) [side 1] + 2 cytochrome-C-ox (MNXM11246) [side 1] + menaquinol-8 (MNXM1368770) [side 1] = 2 PMF (MNXM01) [side 2] + 2 cytochrome-C-red (MNXM11247) [side 1] + menaquinone-8 (MNXM1370054) [side 1]
Not balanced or not checked. Transport between compartments.

The same reaction in each source database:
- ModelSEED rxn14414 (cytochrome-c reductase (menaquinol: 2 protons)): Menaquinol 8 [outside] + 2 Cytochrome-C-ox [outside] = 2 H+ [inside] + Menaquinone 8 [outside] + 2 Cytochrome-C-red [outside]
